MNXR171031: reaction in the MetaNetX namespace

Reaction: (9Z,12Z,15Z)-octadecatrienoate + H(+) + glycerol = 1-(9Z,12Z,15Z-octadecatrienoyl)-glycerol + H2O
Mass and charge balanced.

The same reaction in each source database:
- Rhea 58040: 1-(9Z,12Z,15Z-octadecatrienoyl)-glycerol + H2O = (9Z,12Z,15Z)-octadecatrienoate + glycerol + H(+)
